ATP6AP1 (ATPase, H+ transporting, lysosomal accessory protein 1)
Signalling relations curated in SPIKE. Organism: Homo sapiens.

- Interacts with: ANG (IP) [PMID 16169070]; HBA2 (Y2H) [PMID 16169070]; HBA1 (IP) [PMID 16169070]